# 3-methoxy-4-hydroxyphenylacetaldehyde:NAD+ oxidoreductase
KEGG reaction R04888

Equation:
3-Methoxy-4-hydroxyphenylacetaldehyde + NAD+ + H2O <=> Homovanillate + NADH + H+

Compounds:
* H2O (C00001, H2O)
* NAD+ (C00003, C21H28N7O14P2)
* NADH (C00004, C21H29N7O14P2)
* H+ (C00080, H)
* 3-Methoxy-4-hydroxyphenylacetaldehyde (C05581, C9H10O3)
* Homovanillate (C05582, C9H10O4)

Substrate-product pairs:
* NAD+ / NADH (RC00001)
* 3-Methoxy-4-hydroxyphenylacetaldehyde / Homovanillate (RC00080)

Pathways:
* Tyrosine metabolism (map00350)
* Metabolic pathways (map01100)

Enzymes:
* aldehyde dehydrogenase [NAD(P)+] (EC 1.2.1.5)

Orthologs:
* aldehyde dehydrogenase (NAD(P)+) (ALDH3, K00129): human ALDH3A1, ALDH1A3, ALDH3B1, ALDH3B2

Comment:
* see R04889 (NADPH)
